pinocembrin
Oryctolagus cuniculus, Comparative Toxicogenomics Database, MeSH C016063

Interactions in context:
- ST1A8 protein results in increased sulfation of pinocembrin (PMID 11181495)
